Connectivity of genes that were upregulated in astrocytes by Meth
Astrocyte-specific overexpressed gene signatures in response to methamphetamine exposure in vitro. Nikki Bortell, et al. J Neuroinflammation. 2017;14:49. PMC5345234, Fig. 3

Connectivity of genes that were upregulated in astrocytes by Meth. JActiveModules was applied to the whole data set, using a significant (p < =0.05) minimum of a 4-fold upregulation, in genes identified in astrocytes that were treated with 10 μM Meth for 24 h, for identification of hotspots. This approach identified a (a) cluster of MAP2K5-first neighbor genes, a (b) cluster of GPR65-first neighbor genes, and a (c) cluster of ED1-first neighbor genes. Shades of red represent the level of upregulation of each gene, where light red is less upregulated and darker red is more upregulated. Genes that are connected by a green line are in the same pathway, whereas orange lines connect genes that are colocalized, yellow lines mean coexpression, gray lines mean genetic interactions, blue lines mean shared protein domains, and red lines mean physical interactions

Automatic matches of the figure's words to Homo sapiens gene names (unchecked): CENPF, ERBB3, EPB41, CPB1, HSD11B1, PRKACA, GLRA2, PSG1, PAK2, EPS15L1, IL2RG, MSR1, GPR45, ACSL6, PTPN2, FCN3, CPB2, CCIN, KIAA0040, FCGR2B, ZPBP, SMG1, MAML1, CXCL10, PHF3, TSHR, C2, PTPN22, GNB3, TRIM29, OR2B2, BLVRA, RAP2B, IDS, SOX30, CXCL11, PTGER3, IFNG, PAX3, PTGDR, HCFC1, GNRHR, KYNU, XCL1, PPFIBP1, EPOR, LAD1, AGTR2, ZNF76, NAV3, PTPN11, POU4F1, ADAMTS8, ZNF256, DLG2, RBPMS, CACNB2, MMP13, IGF1R
